Carbonic anhydrases
Organism: Homo sapiens
Source: scConnect, family

Members (9):
- CA1, CA12, CA13, CA14, CA2, CA4, CA5A, CA7, CA9